A glycan

## Properties
* Mass: 348.4 (PP-Und)
* Composition: (FucNAc4N)1 (Glc)1 (PP-Und)1

## Pathways
* Teichoic acid biosynthesis (map00552)

Name of this glycan: (FucNAc4N)1 (Glc)1 (PP-Und)1
KEGG glycan G13196

## References
* Denapaite D et al. Biosynthesis of teichoic acids in Streptococcus pneumoniae and closely related species: lessons from genomes. Microb Drug Resist 18:344-58 (2012) PMID:22432701
* Seo HS et al. A new model of pneumococcal lipoteichoic acid structure resolves biochemical, biosynthetic, and serologic inconsistencies of the current model. J Bacteriol 190:2379-87 (2008) PMID:18245291
